TIMM21: pathway-derived functional interactions
Reactome functional interaction network. Organism: Homo sapiens.

TIMM21 is acted on by [catalysis, same complex, shared input] COA3.
TIMM21 is acted on by [catalysis] COA5, COQ10A, COQ10B, COX11, COX15, COX16, COX19, PMPCA, PMPCB, SCO1, SCO2.
TIMM21 is functionally linked, without direction, to [same complex, shared input] CMC1, COA1, COX14, MT-CO1, NDUFB8, OTC, SMIM20, SURF1.
TIMM21 is functionally linked, without direction, to [same complex] COX4I1, COX4I2, COX5A, COX6C, DNAJC19, GRPEL1, GRPEL2, HSPA9, PAM16, TIMM17A, TIMM17B, TIMM23, TIMM44, TIMM50.
TIMM21 is functionally linked, without direction, to [same reaction] PET100, PET117, PNKD, TACO1, TMEM223.
TIMM21 is functionally linked, without direction, to [shared input] COX17, COX7B, COX7C, COX8A, COX8C, MT-CO2.